Pathway: purine nucleoside salvage
Organism: Escherichia coli (strain K12)

Class: Purine metabolism

Member: Purine nucleoside phosphorylase 2, gene xapA (b2407), UniProt P45563, EC 2.4.2.1
  a purine D-ribonucleoside + phosphate = a purine nucleobase + alpha-D-ribose 1-phosphate [RHEA:19805] PMID:10400599, PMID:15808857, PMID:17151449, PMID:3042752, PMID:7007809, PMID:7559336
  Regulation: Rapidly inactivated by p-chloromercuriphenylsulfonic acid (p-CMB). Dithiothreitol incubation restores the activity.
